A compound

[Properties]
Formula: NH2R

[Reactions]
RCH2NHR' + H2O + Oxygen <=> Aldehyde + this compound + Hydrogen peroxide (R11354, EC 1.4.3.4)

This compound is R'NH2.
KEGG compound C21300

[Comment]
Generic compound in reaction hierarchy
R = H
R = CH3

[Cross-references]
PubChem: 318172280
